Organisms with evidence: Solanum lycopersicum
Source: MetaCyc
The source copy stores no step order; order and directions below are inferred from shared metabolites.

Reactions in order:
1. prenyl diphosphate + isopentenyl diphosphate => neryl diphosphate + diphosphate (EC 2.5.1.28)
   enzyme: neryl diphosphate synthase [Solanum lycopersicum], encoded by NPDS1 (C1K5M2)
2. neryl diphosphate + H2O => nerol + diphosphate (EC 3.1.7.13)
   enzyme: nerol synthase, gene not recorded

Genes (1): NPDS1

This is the pathway nerol biosynthesis

Identifier: PWY-8177
Pathway class: Aroma Compound Biosynthesis; Monoterpenoid Biosynthesis
Expected taxonomic range: Viridiplantae
